EC 1.1.1.233: N-acylmannosamine 1-dehydrogenase

Other names: N-acetyl-D-mannosamine dehydrogenase; N-acyl-D-mannosamine dehydrogenase; N-acylmannosamine dehydrogenase
Class: Oxidoreductases (EC 1.-.-.-) > Acting on the CH-OH group of donors (EC 1.1.-.-) > With NAD(+) or NADP(+) as acceptor (EC 1.1.1.-)
Reaction catalysed:
- an N-acyl-D-mannosamine + NAD(+) = an N-acyl-D-mannosaminolactone + NADH + H(+)
Rhea reactions: an N-acyl-D-mannosamine + NAD(+) = an N-acyl-D-mannosaminolactone + NADH + H(+) (RHEA:11540)
Comments:
- Acts on acetyl-D-mannosamine and glycolyl-D-mannosamine.
- Highly specific.

Swiss-Prot proteins (1 in 1 organisms):
- Flavobacterium sp. (strain 141-8): P22441
